RAB6C (RAB6C, member RAS oncogene family)
Signalling relations curated in SPIKE. Organism: Homo sapiens.

- Member of: Rab GTPases (family)